Relations of Homo sapiens EIF2AK4 in Comparative Toxicogenomics Database, through Pathway Commons
Pathway Commons computed the links between genes from records about chemicals. Many just mean that two genes share a chemical or a treatment in the cited papers.

EIF2AK4 has its expression controlled by NOG [PMID 27188386]; PPARA [PMID 19710929].
EIF2AK4 is affected by (-)-epigallocatechin 3-gallate [PMID 22079256]; FR900359 [PMID 37730182]; Resveratrol [PMID 23557933]; aflatoxin B1 [PMID 20106945, 21632981, 22100608]; avobenzone [PMID 31016361]; benzo[a]pyrene [PMID 20106945, 21632981, 22316170]; benzo[a]pyrene diol epoxide I [PMID 26238291]; bisphenol A [PMID 25047013, 30816183, 32528016]; borrelidin [PMID 21678129]; caffeine [PMID 35688186]; carbamazepine [PMID 24752500]; cisplatin [PMID 25450742, 27392435]; copper(II) oxide [PMID 22077320]; copper(II) sulfate [PMID 19549813]; cyclosporin A [PMID 25562108]; diclofenac [PMID 24752500]; dorsomorphin [PMID 27188386]; doxorubicin [PMID 29803840]; entinostat [PMID 26272509, 27188386]; ethyl methanesulfonate [PMID 23649840]; formaldehyde [PMID 23649840]; hydrogen peroxide [PMID 21179406]; irinotecan [PMID 18927307]; ivermectin [PMID 32959892]; methyl methanesulfonate [PMID 23649840].
EIF2AK4 is affected by methylmercury chloride [PMID 28001369]; p-chloromercuribenzoic acid [PMID 26272509, 27188386]; paracetamol [PMID 21420995, 22230336, 33387578]; pirinixic acid [PMID 19710929]; potassium chromate [PMID 22079256]; sunitinib [PMID 31533062]; temozolomide [PMID 31758290]; trichostatin A [PMID 24935251]; urethane [PMID 28818685].